Curated chemical-gene interactions, Comparative Toxicogenomics Database
Organism: Homo sapiens

The compound results in increased expression of protein:
- BAX (PMID 25219577)

The compound results in decreased expression of protein:
- BCL2 (PMID 25219577)

The compound results in increased cleavage of protein:
- CASP3 (PMID 25219577)

The compound results in increased activity of protein:
- CASP9 (PMID 25219577)

Interactions in context:
- 3-methyladenine promotes the reaction [the compound results in increased cleavage of CASP3 protein] (PMID 25219577)

Effects on cell and tissue processes:
- the compound results in increased apoptotic process, in Liver, Cell Line (PMID 25219577)
- the compound results in increased autophagy, in Liver, Cell Line (PMID 25219577)
- 3-methyladenine promotes the reaction [the compound results in decreased cell population proliferation], in Liver, Cell Line (PMID 25219577)
- the compound results in decreased cell population proliferation, in Liver, Cell Line (PMID 25219577)
- benzyloxycarbonyl-valyl-alanyl-aspartic acid analog inhibits the reaction [the compound results in decreased cell population proliferation], in Liver, Cell Line (PMID 25219577)
- Chlorogenic Acid inhibits the reaction [the compound results in decreased cell population proliferation], in Liver, Cell Line (PMID 25219577)
- the compound results in decreased glutathione biosynthetic process, in Liver, Cell Line (PMID 25219577)
- the compound results in increased reactive oxygen species metabolic process, in Liver, Cell Line (PMID 25219577)
- the compound affects regulation of mitochondrial membrane potential, in Liver, Cell Line (PMID 25219577)
- the compound results in increased release of cytochrome c from mitochondria, in Liver, Cell Line (PMID 25219577)

Compound: astin B (MeSH C082414)
